The Archaeocin/Halocin H4 (HalH4) Family (TC 9.A.44)
====================================================

Transporter Classification Database family. Class 9: Incompletely Characterized Transport Systems; subclass 9.A: Recognized transporters of unknown biochemical mechanism.

Archaeocins are ribosomally-synthesized antimicrobial peptides or proteins produced by Archaea. Halocins and sulfolobicins are produced by Archaea belonging to the order Halobacteriales (Euryarchaeota) and Sulfolobales (Crenarchaeota), respectively (Besse et al. 2015). One of the best characterized halocins is HalH4 from Haloferax mediterranei, the gene being found on the pHM300 megaplasmid. HalH4 is a 40 kDa protein with an N-terminal 46 aa leader peptide which is cleaved off leaving a 313 aa mature halocin. HalH4 uses the membrane as primary target and modifies its permeabillity, disrupting the ion gradients across the membrane. It may affect the passive H+ permeability specifically (Besse et al. 2015). Upon addition, sweiling followed by cell lysis occurs. It seems likely that it is a pore-former.